Pseudo reaction in Methanothermobacter marburgensis str. Marburg
Subsystem of Casini2022 - Methanothermobacter marburgensis Marburg (BioModels MODEL2211290003), a genome-scale metabolic model of Methanothermobacter marburgensis str. Marburg. It holds 11 reactions.

reaction | equation | compartment | EC | gene rule | PMID
GLYC_Rt: Transport of D-Glycerate, Diffusion | D-Glycerate, Glycerate, (R)-Glycerate, Glyceric acid [cytosol] <=> D-Glycerate, Glycerate, (R)-Glycerate, Glyceric acid [extracellular] | several | - | - | -
HPPt: Transport of hpp_c (hydroxypyruvaldehyde phosphate), Diffusion | hydroxypyruvaldehyde phosphate, 2,3-dioxopropyl dihydrogen phosphate [cytosol] <=> hydroxypyruvaldehyde phosphate, 2,3-dioxopropyl dihydrogen phosphate [extracellular] | several | - | - | -
NCAMt: Transport of ncam_c (nicotinamide), Diffusion | Nicotinamide, Vitamin PP, Niacinamide [cytosol] <=> Nicotinamide, Vitamin PP, Niacinamide [extracellular] | several | - | - | -
UREAt: Urea transport via facilitate diffusion | Urea, Carbamide [cytosol] <=> Urea, Carbamide [extracellular] | several | - | - | -
NACt: Nicotinic acid transport (diffusion) | nicotinate, 3-pyridinecarboxylic acid [cytosol] <=> nicotinate, 3-pyridinecarboxylic acid [extracellular] | several | - | - | -
GCALDt: Glycoaldehydye (ir)reversible transport | Glycolaldehyde, Hydroxyacetaldehyde [cytosol] <=> Glycolaldehyde, Hydroxyacetaldehyde [extracellular] | several | - | - | -
DHGLYt: Transport of dhgly (Dehydroglycine), diffusion | 2-iminoacetate, Dehydroglycine [cytosol] <=> 2-iminoacetate, Dehydroglycine [extracellular] | several | - | - | -
AMOBt: Transport of amob (S-Adenosyl-4-methylthio-2-oxobutanoate), diffusion | S-Adenosyl-4-methylthio-2-oxobutanoate [cytosol] <=> S-Adenosyl-4-methylthio-2-oxobutanoate [extracellular] | several | - | - | -
ACALDt: Acetaldehyde (ir)reversible transport | Acetaldehyde [cytosol] <=> Acetaldehyde [extracellular] | several | - | - | -
DAD5t: transport of dad_5_e | 5'-Deoxyadenosine, 5'-da [cytosol] <=> 5'-Deoxyadenosine, 5'-da [extracellular] | several | - | - | -
ATPM: ATP maintenance requirement (NGAM)_ATP dissipation | ATP + H2O => ADP + Intracellular proton, H+_c + Phosphate | cytosol | 3.6.1.15 | - | -